Pathway figure: Proteolytic processing of the amyloid precursor protein (APP) and its modulation by vitamins A, D, E, and K
Paper: The Impact of Vitamin E and Other Fat-Soluble Vitamins on Alzheimer´s Disease. Marcus O. W. Grimm, et al. Int J Mol Sci. 2016 Nov;17(11):1785. PMC5133786, F1
Candidate Homo sapiens genes, from OCR of the figure and alias matching: APP, IDE, ADAM9, VIT

Caption: Proteolytic processing of the amyloid precursor protein (APP) and its modulation by vitamins A, D, E, and K. APP can be cleaved in two different processing pathways. In the amyloidogenic processing pathway (right) APP is first cleaved by β-secretase BACE1 (β-site APP cleaving enzyme 1) generating soluble sAPPβ (soluble β-secreted APP) and the C-terminal anchored fragment C99/βCTF (β-cleaved C-terminal fragment), which is further cleaved by the γ-secretase complex to release amyloid-β (Aβ) peptides. Aβ peptides can be degraded by several processes or aggregate to build up neurotoxic amyloid plaques. In the non-amyloidogenic pathway (left) APP is first cleaved within the Aβ domain by α-secretases (members of the ADAM (a disintegrin and metalloprotease) protein family) leading to the release of soluble sAPPα (soluble α-secreted APP) and the generation of the C-terminal membrane-tethered fragment C83/α-CTF (α-cleaved C-terminal fragment), which is also cleaved by the γ-secretase complex to release the non-toxic peptide p3. In both processing pathways the APP intracellular domain (AICD) is liberated into the cytosol. GE = gene expression; S = sorting; A = activity; RA = retinoic acid; Vit = vitamin; TP = tocopherol; PL = protein level; TT = tocotrienol; PS1 = presenilin 1; PS2 = presenilin 2; IDE = insulin degrading enzyme; NEP = neprilysin. The effects of vitamins on AD-relevant mechanisms are indicated by solid arrows, the impact of vitamins on lipid homeostasis is delineated by dashed arrows. + = increase; − = decrease.
